Organism: Homo sapiens

Complexes listed under this subunit:
1. [this subunit] x4 [PDB; PDB:6nyp]

Subunit: BTLA